RHEA:84247: 3alpha-hydroxy-5alpha-pregnan-11,20-dione + reduced [NADPH--hemoprotein reductase] + O2 = 3alpha,17alpha-dihydroxy-5alpha-pregnane-11,20-dione + oxidized [NADPH--hemoprotein reductase] + H2O + H(+)

Left side:
- 3alpha-hydroxy-5alpha-pregnan-11,20-dione [Alphaxolone]: CHEBI:34531; formula C21H32O3, charge 0; SMILES CC(=O)[C@H]1CC[C@H]2[C@@H]3CC[C@H]4C[C@H](O)CC[C@]4(C)[C@H]3C(=O)C[C@]12C
- reduced [NADPH--hemoprotein reductase]: GENERIC:11964; reactive part FMNH2 (CHEBI:57618)
- O2 [dioxygen]: CHEBI:15379; formula O2, charge 0; SMILES O=O
Right side:
- 3alpha,17alpha-dihydroxy-5alpha-pregnane-11,20-dione [3α,17α-dihydroxy-5α-pregnan-11,20-dione]: CHEBI:233651; formula C21H32O4, charge 0; SMILES CC(=O)[C@@]1(O)CC[C@H]2[C@@H]3CC[C@H]4C[C@H](O)CC[C@]4(C)[C@H]3C(=O)C[C@@]21C
- oxidized [NADPH--hemoprotein reductase]: GENERIC:11965; reactive part FMN (CHEBI:58210)
- H2O [water]: CHEBI:15377; formula H2O, charge 0; SMILES O
- H(+) [hydron]: CHEBI:15378; formula H, charge 1; SMILES [H+]
Reaction SMILES (left to right): [H][C@@]12CC[C@@]3([H])[C@]4([H])CC[C@H](C(C)=O)[C@@]4(C)CC(=O)[C@]3([H])[C@@]1(C)CC[C@@H](O)C2.CC1=C(C)C=C2C(=C1)NC1=C(NC(=O)NC1=O)N2C[C@H](O)[C@H](O)[C@H](O)COP(=O)([O-])[O-].O=O>>[H][C@@]12CC[C@@]3([H])[C@]4([H])CC[C@](O)(C(C)=O)[C@@]4(C)CC(=O)[C@]3([H])[C@@]1(C)CC[C@@H](O)C2.CC1=C(C)C=C2C(=C1)/N=C1/C(=O)[N-]C(=O)N=C1N2C[C@H](O)[C@H](O)[C@H](O)COP(=O)([O-])[O-].[H]O[H].[H+]
Status: approved, chemically balanced.
Specific form of: a C21-steroid + reduced [NADPH--hemoprotein reductase] + O2 = a 17alpha-hydroxy-C21-steroid + oxidized [NADPH--hemoprotein reductase] + H2O + H(+) (RHEA:65760)

Literature: PMID:29277707
